DNA-damage response pathways
When DNA-damage responses meet innate and adaptive immunity. Jie Tong, et al. Cell Mol Life Sci. 2024 Dec;81(1). PMC11023972, F1

Schematic diagram of DNA-damage response pathways. The integrity of the genome is constantly challenged by genotoxic factors (e.g., inheritance, endogenous reactive oxygen species, DNA replication stresses, or topoisomerase poisons) or exogenous insults (e.g., genotoxic drugs, irradiation, environmental pollutions, or pathogens invasion) that inducing DNA-damage. Accumulation of damaged DNA consequently induces genomic instability. The intricate pathways have been characterized for identifying and repairing DNA damage, summarized as the DNA-damage response (DDR). Overall, at least six distinct pathways may be activated solely or combinedly to repair DNA damage depending on the types of broken DNA, which are base-excision repair (BER), nucleotide excision repair (NER), mismatch repair (MMR), double-strand breaks (DSBs) repair including homologous recombination (HR) and non-homologous end-joining (NHEJ), interstrand crosslink (ICL) repair and direct repair pathways. Intriguingly, although numerous genes are involved in the multiple complex processes of DDR, some common schedules are shared among diverse repair pathways

Text mining of the figure suggests these Homo sapiens genes: H2AX, RAD51, RAD17, ATRIP, DDB1, DDB2, XPC, ATR, ATM, BLM, RECQL, WRN, POLE, POLQ, XRCC1, MUS81, XPA, EXO1, MGMT
